Pathway figure: Chemogenetic and optogenetic control of representative physiological processes
Paper: Interrogating Physiological Functions with Light and Chemicals. Tianlu Wang, et al. Annu Rev Physiol. 2026 Feb;88(1). PMC13152683, F3

Caption: Chemogenetic and optogenetic control of representative physiological processes. (a) Subcellular organelle repositioning. CRISPR-GO repositions genomic loci relative to key subnuclear compartments, such as the nuclear periphery, Cajal bodies, and promyelocytic leukemia bodies in a chemically inducible manner. LiMETER enables light-induced ER–plasma membrane contact site formation and manipulation of intermembrane gap distances to regulate the diffusion of membrane proteins at the nanoscale. (b) Remote control over ion channels. COSMO-STIM1ct induces calcium influx in mammalian cells via caffeine-induced dimerization of the cytosolic STIM1 fragment, leading to ORAI1 channel activation. LOCa directly incorporates LOV2 into an engineered ORAI1 mutant (H171D/ P245T) for light-induced channel gating. (c) Inducible programmed cell death. iCasp9 utilizes AP1903-induced dimerization of FKBP12 (F36V) fused with the caspase-9 catalytic domain to activate the apoptosis pathway. The LiPOP1 system employs CRY2-induced MLKL oligomerization and plasma membrane translocation to trigger necroptosis, whereas light-activatable RIPK3 or La-RIPK3 induces lytic cell death by CRY2olig-mediated RIPK3 oligomerization. (d) Conditional genome editing tools. The split-Cas13b/dCas13b system utilizes ABA-induced dimerization for RNA manipulation in an ABA-dependent manner. The CASANOVA system incorporates LOV2 into a specific loop of AcrIIA4, an anti-CRISPR protein, where light irradiation disrupts AcrIIA4 function to initiate gene editing. (e) Tunable CAR-T cell activation for precise immunotherapy. SNIP CAR incorporates the HCV NS3 protease into CAR constructs, ensuring CAR activity only in the presence of US Food and Drug Administration–approved HCV NS3 protease inhibitors. LiCAR utilizes the iLID optical dimerizer in a split-CAR construct to restore immune responses upon light stimulation. In vivo applications are enabled by UCNPs, which convert NIR light into blue emission for activation in deeply buried tissues. (f) Neuromodulation tools. DREADDs rely on designer drugs for selective inhibition or activation of engineered G protein–coupled receptors in neurons. OptoRAF and optoAKT enable precise light-controlled modulation of the Raf-MEK-ERK and PI3K-AKT-mTOR pathways, respectively, to facilitate axon growth and regeneration. Abbreviations: ABA, abscisic acid; AKT, protein kinase B; CAR, chimeric antigen receptor; CASANOVA, CRISPR-Cas9 activity switching via a novel optogenetic variant of AcrIIA4; COSMO-STIM1ct, caffeine-operated synthetic module fused with cytosolic fragment of STIM1; CRISPR, clustered regularly interspaced short palindromic repeats; CRISPR-GO, CRISPR-genome organization; CRY2, cryptochrome 2; DREADD, designer receptor exclusively activated by designer drugs; ER, endoplasmic reticulum; ERK, extracellular signal–regulated kinase; FKBP12, FK506-binding protein 12; iCasp9, inducible caspase 9; iLID, improved light-induced dimer; LiCAR, light-switchable CAR; LiMETER, light-inducible membrane-tethered cortical ER; LiPOP, light-inducible necroptosis or pyroptosis; LOCa, light-operated calcium channel; LOV2, light-oxygen-voltage domain 2; MEK, MAPK kinase/ERK kinase; MLKL, mixed lineage kinase domain-like protein; mTOR, mammalian target of rapamycin; NIR, near-infrared; ORAI1, ORAI calcium release–activated calcium modulator 1; PI3K, phosphoinositide-3-kinase; RAF, rapidly accelerated fibrosarcoma; SNIP, signal neutralization by an inhibitable protease; UCNP, upconversion nanoplate
